Caption: A proposed mechanism for p,p'-DDE-induced proliferation of hormone-dependent cells. Lipophilic p,p'-DDE is stored in adipocytes and can diffuse to reach hormone-dependent cells. p,p'-DDE confers a proliferative advantage to precancerous hormone-dependent cells by blocking the androgen receptor (AR) signalling pathway that represses cell growth. Tumor development is favored through the upregulation of the oncogene CCND1, a key molecular event in the deregulation by p,p'-DDE of the crosstalk between estrogen receptor alpha (ERα) and the AR. E2, 17 β-estradiol; DHT, dihydrotestosterone; p,p'-DDE, 1,1-dichloro-2,2-bis(p-chlorophenyl)ethylene.
Paper: 1,1-dichloro-2,2-bis(p-chlorophenyl)ethylene (p,p'-DDE) disrupts the estrogen-androgen balance regulating the growth of hormone-dependent breast cancer cells. Michel Aubé, et al. Breast Cancer Res. 2008;10(1):R16-R16. PMC2374972, Figure 8
Pathway figure: A proposed mechanism for p,p'-DDE-induced proliferation of hormone-dependent cells
